IRF2BPL (interferon regulatory factor 2 binding protein like)
Homo sapiens, CollecTRI2

Regulator class: candidate transcription cofactor
Content: signed links from curated resources and from text mining of abstracts (ExTRI2); counts in brackets are statements of an increase or a decrease

Activated targets (4):
- GNRH1 (gonadotropin releasing hormone 1): ExTRI2, GOA, SIGNOR (7 up, 0 down); PMID 17627301, 24051510, 29017168, 30608578
- HDAC1 (histone deacetylase 1): ExTRI2; PMID 34585037
- KISS1 (KiSS-1 metastasis suppressor): ExTRI2, NTNU Curated, Pavlidis2021 (0 up, 2 down); PMID 21672609, 29017168, 27250217
- AR (androgen receptor): ExTRI2 (2 up, 0 down); PMID 34585037

Repressed targets (3):
- IRF2BPL (interferon regulatory factor 2 binding protein like): NTNU Curated; PMID 22209758
- PDYN (prodynorphin): SIGNOR (0 up, 3 down); PMID 17627301
- PENK (proenkephalin): ExTRI2, GOA, SIGNOR (0 up, 5 down); PMID 17627301
